# flavivirin
EC 3.4.21.91
Class: Hydrolases > Acting on peptide bonds (peptidases) > Serine endopeptidases
Also called: Yellow fever virus (flavivirus) protease; NS2B-3 proteinase

## Reaction
Selective hydrolysis of -Xaa-Xaa!Yaa- bonds in which each of the Xaa can be either Arg or Lys and Yaa can be either Ser or Ala

## Comment
Known from classical flaviviruses (yellow fever, dengue fever). The functional viral peptidase is part of the NS2B protein. Catalytic His, Asp and Ser residues are arranged as in chymotrypsin, but flavivrin is the type example of peptidase family S7.

## Orthologs
Flavivirus serine protease NS3 catalytic subunit (NS3, K25328)

## History
EC 3.4.21.91 created 1995

## References
Chambers TJ et al. Flavivirus genome organization, expression, and replication. Annu Rev Microbiol 44:649-88 (1990) PMID:2174669
Cahour A et al. Cleavage of the dengue virus polyprotein at the NS3/NS4A and NS4B/NS5 junctions is mediated by viral protease NS2B-NS3, whereas NS4A/NS4B may be processed by a cellular protease. J Virol 66:1535-42 (1992) PMID:1531368
Lin C et al. Cleavage at a novel site in the NS4A region by the yellow fever virus NS2B-3 proteinase is a prerequisite for processing at the downstream 4A/4B signalase site. J Virol 67:2327-35 (1993) PMID:8445732
